Caption: Natural and engineered hemiterpene biosynthetic pathways. (A) The MEV and DXP (grey box) pathways. A branch of the MEV pathway, the archaeal MEV I pathway, is shown in blue. For full names of enzymes, see ref. (B) An artificial alcohol-dependent hemiterpene (ADH) pathway completely decoupled from native isoprenoid metabolism.
Paper: An artificial pathway for isoprenoid biosynthesis decoupled from native hemiterpene metabolism. Sean Lund, et al. ACS Synth Biol. ;8(2):232-238. PMC6556385, F1
Pathway figure: Natural and engineered hemiterpene biosynthetic pathways
